MNXR149868: acid:[acyl-carrier-protein] ligase (AMP-forming)

Reaction: diphosphate + AMP + Acyl-[acyl-carrier protein] = Acid + ATP + Acyl-carrier protein
Not balanced or not checked.
Compounds:
- diphosphate (MNXM11; chebi:33019), HO7P2, charge -3, SMILES [H]OP(=O)([O-])OP(=O)([O-])[O-]
- AMP (MNXM728294; chebi:456215), C10H12N5O7P, charge -2, SMILES NC1=NC=NC2=C1N=CN2[C@@H]1O[C@H](COP(=O)([O-])[O-])[C@@H](O)[C@H]1O
- Acyl-[acyl-carrier protein] (MNXM729094; keggC:C00173), C3H4OS*2, charge 0, SMILES [*]CCC(=O)S[*]
- Acid (MNXM162495; keggC:C00174)
- ATP (MNXM3; chebi:30616), C10H12N5O13P3, charge -4, SMILES NC1=NC=NC2=C1N=CN2[C@@H]1O[C@H](COP(=O)([O-])OP(=O)([O-])OP(=O)([O-])[O-])[C@@H](O)[C@H]1O
- Acyl-carrier protein (MNXM740694; keggC:C00229), H4S*, charge 0, SMILES [H]S[*]([H])([H])[H]
EC numbers: 6.2.1.-

The same reaction in each source database:
- KEGG R07325 (acid:[acyl-carrier-protein] ligase (AMP-forming)): ATP + Acid + Acyl-carrier protein <=> AMP + Diphosphate + Acyl-[acyl-carrier protein]
